Organism: Xanthomonas campestris pv. campestris (strain ATCC 33913 / DSM 3586 / NCPPB 528 / LMG 568 / P 25)

Sub-pathway: formate from formaldehyde (glutathione route)
Step 1 of 3: Glutathione-dependent formaldehyde-activating enzyme, gene gfa (XCC3388), UniProt Q8P5F3, EC 4.4.1.22
  S-(hydroxymethyl)glutathione = glutathione + formaldehyde [RHEA:22488]
  Cofactors: Zn(2+)
  Function: Catalyzes the condensation of formaldehyde and glutathione to S-hydroxymethylglutathione.
  Evidence for the pathway: by sequence model

Pathway: formaldehyde degradation (one-carbon metabolism) in Xanthomonas campestris pv. campestris (strain ATCC 33913 / DSM 3586 / NCPPB 528 / LMG 568 / P 25).
